A KEGG ortholog group

Pathways:
* Cytoskeleton in muscle cells (map04820)
* Hypertrophic cardiomyopathy (map05410)
* Arrhythmogenic right ventricular cardiomyopathy (map05412)
* Dilated cardiomyopathy (map05414)

Diseases:
* Emery-Dreifuss muscular dystrophy (H00563)

The ortholog described above: emerin
KEGG ortholog K12569
Symbol: EMD

Genes in model organisms:
* Homo sapiens (human): EMD
* Mus musculus (house mouse): Emd
* Rattus norvegicus (rat): Emd
* Danio rerio (zebrafish): emd

References:
* Holaska JM et al. Emerin caps the pointed end of actin filaments: evidence for an actin cortical network at the nuclear inner membrane. PLoS Biol 2:E231 (2004) doi:10.1371/journal.pbio.0020231
